Pathway figure: Differential Expression of the Activator Protein 1 Transcription Factor Regulates Interleukin-1ß Induction of Interleukin 6 in the Developing Enterocyte
Paper: Differential Expression of the Activator Protein 1 Transcription Factor Regulates Interleukin-1ß Induction of Interleukin 6 in the Developing Enterocyte. Catherine M. Cahill, et al. PLoS One. 2016;11(1):e0145184. PMC4723075, F10
Text mining of the figure suggests these Homo sapiens genes: IL1R1, TRAF6, IRAK1, MKKS, JUND, JUNB
Text mining of the figure suggests these Mus musculus genes: Il1r1, Traf6, Mkks, Jund, Junb

Caption: Interleukin 1 (IL-1) binding to the IL-1 receptor (IL-1R1) and co-receptor (IL-1RAc) and formation of the signaling module containing MyD88, IRAK (IL-1 receptor associated kinase) and TRAF6 (TNF receptor associated factor). The Map kinase signaling module is activated, upstream of the Map kinase kinases (MKKs) and Stress Activated Protein kinases (SAPKs) JNK and p38. We have previously shown MyD88 and TRAF-6 mRNA is up regulated in the immature enterocyte [] Constitutive and IL-1β induced JNK and p38 phosphorylation, together with high expression levels of their target transcription factors, cJun and cFos results in increased IL-6 gene transcription in the immature enterocyte. Expression of JunD later in enterocyte development facilitates formation of the less potent JunD/cJun or JunD/cFos dimers which replace the activating cJun/cJun or cJun/cFos dimers resulting in lower IL-6 gene transcription. A JNK independent pathway involving JunB in the colon represses IL-6 gene transcription.
